Regulator: AVPR2
Type: protein
Organism: Homo sapiens
Identifier: P30518
Protein name: Vasopressin V2 receptor

Targets:
1. AVPR2 up-regulates the activity of GNA13 by binding. PMID 37742189
2. AVPR2 up-regulates the activity of GNA15 by binding. PMID 37742189
3. AVPR2 up-regulates the activity of GNAI1 by binding. PMID 31142646
4. AVPR2 up-regulates the activity of GNAL by binding. PMID 31160049
5. AVPR2 up-regulates the activity of GNAO1 by binding. PMID 37742189
6. AVPR2 up-regulates the activity of GNAQ by binding. PMID 31142646, PMID 37742189
7. AVPR2 up-regulates the activity of GNAS by binding. PMID 31160049, PMID 31142646, PMID 37742189